Organism: Parasynechococcus marenigrum (strain WH8102)

Sub-pathway: biotin from 7,8-diaminononanoate
Step 2 of 2: Biotin synthase, gene bioB (SYNW0933), UniProt Q7U7P8, EC 2.8.1.6
  (4R,5S)-dethiobiotin + (sulfur carrier)-SH + 2 reduced [2Fe-2S]-[ferredoxin] + 2 S-adenosyl-L-methionine = (sulfur carrier)-H + biotin + 2 5'-deoxyadenosine + 2 L-methionine + 2 oxidized [2Fe-2S]-[ferredoxin] [RHEA:22060]
  Cofactors: [4Fe-4S] cluster, [2Fe-2S] cluster
  Evidence for the pathway: by sequence model

Pathway: biotin biosynthesis (cofactor biosynthesis) in Parasynechococcus marenigrum (strain WH8102).
